Pathway figure: miR-497 mediated the MAPK/ERK pathway by targeting Raf-1; miR-497 inhibited Raf-1 and then inhibited the activation of the MAPK/ERK pathway to promote the apoptosis of multiple myeloma cells
Paper: Up-regulation of microRNA-497 inhibits the proliferation, migration and invasion but increases the apoptosis of multiple myeloma cells through the MAPK/ERK signaling pathway by targeting Raf-1. Cheng-Yu Ye, et al. Cell Cycle. 2018;17(24):2666-2683. PMC6343711, F10
Possible Homo sapiens genes, matched automatically to the figure's text: MAPK1, RAF1, MAPK3, BIRC5, MAP2K2, BCL2

Caption: miR-497 mediated the MAPK/ERK pathway by targeting Raf-1; miR-497 inhibited Raf-1 and then inhibited the activation of the MAPK/ERK pathway to promote the apoptosis of multiple myeloma cells. miR-497, microRNA-497; MAPK/ERK, mitogen-activated protein kinase/extracellular signal-regulated kinase.
